Regulon: NhaR regulon
Organism: Shewanella piezotolerans WP3
Source: RegPrecise 3
Regulator type: Transcription factor
Regulation mode: activator
Size: 8 genes in 2 operons
Method: comparative genomics reconstruction; positions are relative to the first gene's start codon
Biological process: Osmotic stress response
Effector: Potassium ion
Regulator family: LysR
Regulator locus tag: swp_3790
Regulog: NhaR - Shewanellaceae

Regulated operons:
- ccoH-ccoI-ccoS-SO2357-fnr. Site: CCTCGTCACTTACGAGG at -103 (score 4.9). Genes: ccoH (swp_2576): Cbb3-type cytochrome oxidase assembly protein; ccoI (swp_2577): Cbb3-type cytochrome oxidase, copper translocating P-ATPase; ccoS (swp_2578): Cbb3-type cytochrome oxidase assembly protein; SO2357 (swp_2579): Integral membrane protein; fnr (swp_2580): Fumarate and nitrate reduction regulatory protein, Crp family.
- nhaA-SO1337-nhaR. Site: CCTCGGATATTCCGATG at -174 (score 5.3). Genes: nhaA (swp_3792): Na+/H+ antiporter NhaA; SO1337 (swp_3791): hypothetical protein; nhaR (swp_3790): Transcriptional activator of sodium-proton antiporter, LysR family.
